Retinol metabolism in Staphylococcus aureus
Subsystem of Staphylococcus aureus N315 (BioModels MODEL2007150001), a genome-scale metabolic model of Staphylococcus aureus. It holds 1 reaction.
The model assigns no subsystems; reactions are grouped by the KEGG pathway of their KEGG reaction, so a group may be only a fragment of its pathway.

- all-trans-13,14-Dihydroretinol + Acceptor ⇌ Retinol + Reduced acceptor in the cytosol. all-trans-13,14-dihydroretinol:acceptor 13,14-oxidoreductas (EC 1.3.99.23), no gene assigned. KEGG R07163.